isopenicillin-N epimerase
EC 5.1.1.17
Class: Isomerases > Racemases and epimerases > Acting on amino acids and derivatives
Systematic name: penicillin-N 5-amino-5-carboxypentanoyl-epimerase

Reaction:
- isopenicillin N = penicillin N

Reactions in KEGG:
- Isopenicillin N <=> Penicillin N (R04147)

Substrates:
- isopenicillin N

Products:
- penicillin N

Pathways:
- Penicillin and cephalosporin biosynthesis (map00311)
- Metabolic pathways (map01100)
- Biosynthesis of secondary metabolites (map01110)

Comment:
- This enzyme contains pyridoxal phosphate. Epimerization at C-5 of the 5-amino-5-carboxypentanoyl group to form penicillin N is required to make a substrate for EC 1.14.20.1, deactoxycephalosporin-C synthase, to produce cephalosporins. Forms part of the penicillin biosynthesis pathway (for pathway, click here).

Orthologs:
- isopenicillin-N epimerase (cefD, K04127)

History:
- EC 5.1.1.17 created 2002

References:
- Usui S and Yu CA. Purification and properties of isopenicillin N epimerase from Streptomyces clavuligerus. Biochim Biophys Acta 999:78-85 (1989) PMID:2804141
- Laiz L et al. Purification and characterization of the isopenicillin-N epimerase from Nocardia lactamdurans. J Gen Microbiol 136:663-671 (1990)
- Cantwell C et al. Isolation of deacetoxycephalosporin C from fermentation broths of Penicillium chrysogenum transformants: construction of a new fungal biosynthetic pathway. Proc R Soc Lond B Biol Sci 248:283-9 (1992) PMID:1354366
- Yeh WK et al. Enzymes for epimerization of isopenicillin N, ring expansion of penicillin N, and 3'-hydroxylation of deacetoxycephalosporin C. Function, evolution, refolding, and enzyme engineering. Ann NY Acad Sci 672:396-408 (1992)
